Capuani2015 - Human Core Catabolic Network (BioModels MODEL1506170000): Oxidative Phosphorylation (part 1 of 4)
Organism: Homo sapiens
4 reactions and 112 genes.

1. NADH dehydrogenase, mitochondrial, EC 1.6.99.3
   5 H+ [model] + Nicotinamide adenine dinucleotide - reduced [model] + Ubiquinone-10 [model] → 4 H+ [electroMotiveForce] + Nicotinamide adenine dinucleotide [model] + Ubiquinol-10 [model]
   Genes: (4715.1) and (4720.1) and (4719.1) and (4700.1) and (55967.1) and (4709.1) and (4710.1) and (4726.1) and (4718.1) and (4696.1) and (4694.1) and (374291.1) and (4728.1) and (4712.2) and (4717.1) and (4705.1) and (4725.1) and (4716.1) and (4537.1) and (7991.1) and (4722.1) and (4541.1) and (4539.1) and (4707.1) and (4701.1) and (4723.1) and (4698.1) and (4538.1) and (4697.1) and (51079.1) and (4714.1) and (4704.1) and (126328.1) and (4711.1) and (4724.1) and (4713.1) and (4536.1) and (4695.1) and (4702.1) and (4708.1) and (4535.1) and (4731.2) and (4706.1) and (4729.1) and (4540.1) or (4715.1) and (4720.1) and (4719.1) and (55967.1) and (4700.1) and (4709.1) and (4710.1) and (4726.1) and (4696.1) and (4718.1) and (4694.1) and (374291.1) and (4728.1) and (7991.2) and (4717.1) and (4731.1) and (4705.1) and (4725.1) and (4716.1) and (4537.1) and (4722.1) and (4541.1) and (4712.1) and (4539.1) and (4707.1) and (4701.1) and (4698.1) and (4723.1) and (4538.1) and (4697.1) and (51079.1) and (4714.1) and (4704.1) and (126328.1) and (4711.1) and (4724.1) and (4536.1) and (4713.1) and (4695.1) and (4702.1) and (4708.1) and (4706.1) and (4535.1) and (4540.1) and (4729.1) or (4715.1) and (4720.1) and (4719.1) and (55967.1) and (4700.1) and (4709.1) and (4710.1) and (4726.1) and (4718.1) and (4696.1) and (374291.1) and (4694.1) and (4728.1) and (7991.2) and (4712.2) and (4717.1) and (4705.1) and (4725.1) and (4716.1) and (4537.1) and (4722.1) and (4541.1) and (4539.1) and (4707.1) and (4701.1) and (4698.1) and (4723.1) and (4538.1) and (4697.1) and (51079.1) and (4714.1) and (4704.1) and (4711.1) and (126328.1) and (4724.1) and (4536.1) and (4713.1) and (4695.1) and (4702.1) and (4708.1) and (4731.2) and (4706.1) and (4535.1) and (4540.1) and (4729.1) or (4715.1) and (4720.1) and (4719.1) and (4700.1) and (55967.1) and (4709.1) and (4710.1) and (4726.1) and (4718.1) and (4696.1) and (374291.1) and (4694.1) and (4728.1) and (4717.1) and (4705.1) and (4725.1) and (4537.1) and (4716.1) and (4722.1) and (7991.1) and (4541.1) and (4712.1) and (4539.1) and (4707.1) and (4701.1) and (4698.1) and (4723.1) and (4538.1) and (4697.1) and (51079.1) and (4714.1) and (4704.1) and (4711.1) and (126328.1) and (4724.1) and (4713.1) and (4536.1) and (4695.1) and (4702.1) and (4708.1) and (4706.1) and (4535.1) and (4731.2) and (4729.1) and (4540.1) or (4715.1) and (4720.1) and (4719.1) and (55967.1) and (4700.1) and (4709.1) and (4710.1) and (4726.1) and (4696.1) and (4718.1) and (374291.1) and (4694.1) and (4728.1) and (4717.1) and (4731.1) and (4705.1) and (4725.1) and (4716.1) and (4537.1) and (4722.1) and (7991.1) and (4541.1) and (4539.1) and (4712.1) and (4707.1) and (4701.1) and (4723.1) and (4698.1) and (4538.1) and (4697.1) and (51079.1) and (4714.1) and (4704.1) and (126328.1) and (4711.1) and (4724.1) and (4713.1) and (4536.1) and (4695.1) and (4702.1) and (4708.1) and (4706.1) and (4535.1) and (4540.1) and (4729.1) or (4715.1) and (4720.1) and (4719.1) and (55967.1) and (4700.1) and (4709.1) and (4710.1) and (4726.1) and (4696.1) and (4718.1) and (374291.1) and (4694.1) and (4728.1) and (4712.2) and (4717.1) and (4731.1) and (4705.1) and (4725.1) and (4537.1) and (4716.1) and (4722.1) and (7991.1) and (4541.1) and (4539.1) and (4707.1) and (4701.1) and (4698.1) and (4723.1) and (4538.1) and (4697.1) and (51079.1) and (4714.1) and (4704.1) and (126328.1) and (4711.1) and (4724.1) and (4713.1) and (4536.1) and (4695.1) and (4702.1) and (4708.1) and (4535.1) and (4706.1) and (4729.1) and (4540.1) or (4715.1) and (4720.1) and (4719.1) and (55967.1) and (4700.1) and (4709.1) and (4710.1) and (4726.1) and (4718.1) and (4696.1) and (4694.1) and (374291.1) and (4728.1) and (7991.2) and (4717.1) and (4705.1) and (4725.1) and (4537.1) and (4716.1) and (4722.1) and (4541.1) and (4712.1) and (4539.1) and (4707.1) and (4701.1) and (4723.1) and (4698.1) and (4538.1) and (4697.1) and (51079.1) and (4714.1) and (4704.1) and (4711.1) and (126328.1) and (4724.1) and (4713.1) and (4536.1) and (4695.1) and (4702.1) and (4708.1) and (4535.1) and (4731.2) and (4706.1) and (4540.1) and (4729.1) or (4715.1) and (4720.1) and (4719.1) and (4700.1) and (55967.1) and (4709.1) and (4710.1) and (4726.1) and (4718.1) and (4696.1) and (374291.1) and (4694.1) and (4728.1) and (7991.2) and (4712.2) and (4717.1) and (4731.1) and (4705.1) and (4725.1) and (4537.1) and (4716.1) and (4722.1) and (4541.1) and (4539.1) and (4707.1) and (4701.1) and (4698.1) and (4723.1) and (4538.1) and (4697.1) and (51079.1) and (4714.1) and (4704.1) and (4711.1) and (126328.1) and (4724.1) and (4713.1) and (4536.1) and (4695.1) and (4702.1) and (4708.1) and (4706.1) and (4535.1) and (4540.1) and (4729.1)

2. ATP synthase (four protons for one ATP), EC 3.6.3.14
   ADP [model] + 4 H+ [electroMotiveForce] + Phosphate [model] → ATP [model] + 3 H+ [model] + H2O [model]
   Genes: (513.1 and 498.2 and 506.1 and 509.2 and 514.1 or 498.2 and 513.2 and 514.2 and 506.1 and 509.2 or 513.1 and 509.1 and 498.1 and 514.2 and 506.1 or 498.2 and 513.2 and 506.1 and 509.2 and 514.1 or 513.2 and 498.1 and 514.2 and 506.1 and 509.2 or 513.1 and 498.1 and 506.1 and 509.2 and 514.1 or 513.1 and 498.2 and 514.2 and 506.1 and 509.2 or 513.1 and 498.2 and 509.1 and 506.1 and 514.1 or 498.2 and 509.1 and 513.2 and 506.1 and 514.1 or 513.2 and 498.1 and 506.1 and 509.2 and 514.1 or 513.2 and 514.2 and 506.1 and 509.2 and 498.3 or 513.2 and 506.1 and 509.2 and 498.3 and 514.1 or 513.1 and 509.1 and 506.1 and 498.3 and 514.1 or 509.1 and 513.2 and 514.2 and 506.1 and 498.3 or 513.1 and 498.2 and 509.1 and 514.2 and 506.1 or 513.1 and 498.1 and 514.2 and 506.1 and 509.2 or 513.1 and 509.1 and 498.1 and 506.1 and 514.1 or 513.1 and 506.1 and 509.2 and 498.3 and 514.1 or 509.1 and 513.2 and 506.1 and 498.3 and 514.1 or 513.1 and 514.2 and 506.1 and 509.2 and 498.3 or 509.1 and 513.2 and 498.1 and 506.1 and 514.1 or 498.2 and 509.1 and 513.2 and 514.2 and 506.1 or 513.1 and 509.1 and 514.2 and 506.1 and 498.3 or 509.1 and 513.2 and 498.1 and 514.2 and 506.1) and (4905.1 and 516.2 and 521.1 and 515.1 and 10632.1 and 10476.1 and 9551.3 and 522.5 or 518.3 and 10632.1 and 4905.1 and 9551.3 and 515.2 and 10476.2 and 522.3 and 521.1 or 10632.1 and 4905.1 and 517.2 and 515.2 and 10476.2 and 9551.2 and 522.3 and 521.1 or 4905.1 and 521.1 and 515.1 and 10632.1 and 10476.1 and 522.5 and 518.2 and 9551.2 or 10632.1 and 4905.1 and 9551.3 and 515.2 and 10476.2 and 522.5 and 516.2 and 521.1 or 518.3 and 10632.1 and 4905.1 and 9551.1 and 515.2 and 10476.2 and 522.4 and 521.1 or 4905.1 and 9551.1 and 522.2 and 515.2 and 521.1 and 10632.1 and 10476.1 and 518.2 or 518.3 and 4905.1 and 515.3 and 521.1 and 10632.1 and 10476.1 and 522.4 and 9551.2 or 4905.1 and 515.3 and 522.2 and 521.1 and 10632.1 and 10476.1 and 9551.3 and 518.2 or 10632.1 and 4905.1 and 9551.1 and 10476.2 and 522.1 and 516.2 and 521.1 and 515.1 or 517.1 and 4905.1 and 522.1 and 521.1 and 515.1 and 10632.1 and 10476.1 and 9551.2 or 4905.1 and 515.2 and 521.1 and 10632.1 and 10476.1 and 9551.3 and 522.5 and 518.2 or 4905.1 and 516.1 and 9551.1 and 515.2 and 10476.2 and 521.1 and 10632.1 and 522.3 or 4905.1 and 9551.1 and 521.1 and 515.1 and 10632.1 and 10476.1 and 522.4 and 518.2 or 10632.1 and 4905.1 and 9551.3 and 10476.2 and 522.5 and 518.2 and 521.1 and 515.1 or 10632.1 and 4905.1 and 9551.1 and 515.2 and 10476.2 and 516.2 and 522.3 and 521.1 or 4905.1 and 516.1 and 9551.1 and 521.1 and 515.1 and 10632.1 and 10476.1 and 522.3 or 10632.1 and 4905.1 and 10476.2 and 522.5 and 9551.2 and 518.2 and 521.1 and 515.1 or 10632.1 and 4905.1 and 9551.1 and 10476.2 and 518.2 and 522.3 and 521.1 and 515.1 or 517.1 and 4905.1 and 515.2 and 521.1 and 10632.1 and 10476.1 and 9551.3 and 522.4 or 10632.1 and 4905.1 and 10476.2 and 522.1 and 9551.2 and 518.2 and 521.1 and 515.1 or 10632.1 and 4905.1 and 522.2 and 517.2 and 515.2 and 10476.2 and 9551.2 and 521.1 or 517.1 and 4905.1 and 9551.1 and 521.1 and 515.1 and 10632.1 and 10476.1 and 522.4 or 518.3 and 10632.1 and 4905.1 and 515.3 and 9551.3 and 10476.2 and 522.4 and 521.1 or 4905.1 and 515.3 and 522.1 and 521.1 and 10632.1 and 10476.1 and 518.2 and 9551.2 or 10632.1 and 4905.1 and 9551.1 and 517.2 and 515.2 and 10476.2 and 522.5 and 521.1 or 10632.1 and 4905.1 and 9551.3 and 10476.2 and 516.2 and 522.3 and 521.1 and 515.1 or 518.3 and 4905.1 and 9551.1 and 515.3 and 522.1 and 521.1 and 10632.1 and 10476.1 or 4905.1 and 516.1 and 10476.2 and 522.1 and 521.1 and 515.1 and 10632.1 and 9551.3 or 10632.1 and 4905.1 and 515.3 and 522.2 and 9551.3 and 10476.2 and 516.2 and 521.1 or 10632.1 and 4905.1 and 9551.1 and 515.2 and 10476.2 and 522.4 and 521.1 and 518.1 or 517.1 and 4905.1 and 9551.1 and 515.2 and 521.1 and 10632.1 and 10476.1 and 522.5 or 4905.1 and 516.1 and 515.3 and 10476.2 and 521.1 and 10632.1 and 522.4 and 9551.2 or 4905.1 and 515.2 and 522.1 and 521.1 and 10632.1 and 10476.1 and 517.2 and 9551.2 or 4905.1 and 516.1 and 521.1 and 515.1 and 10632.1 and 10476.1 and 9551.3 and 522.3 or 10632.1 and 4905.1 and 9551.3 and 10476.2 and 522.3 and 521.1 and 518.1 and 515.1 or 10632.1 and 517.1 and 4905.1 and 9551.1 and 515.2 and 10476.2 and 522.3 and 521.1 or 10632.1 and 4905.1 and 9551.1 and 515.3 and 10476.2 and 518.2 and 522.3 and 521.1 or 518.3 and 4905.1 and 9551.1 and 522.2 and 515.2 and 521.1 and 10632.1 and 10476.1 or 10632.1 and 4905.1 and 515.3 and 10476.2 and 522.1 and 9551.2 and 518.2 and 521.1 or 4905.1 and 522.2 and 515.2 and 521.1 and 10632.1 and 10476.1 and 518.2 and 9551.2 or 10632.1 and 4905.1 and 515.3 and 522.2 and 10476.2 and 9551.2 and 521.1 and 518.1 or 10632.1 and 4905.1 and 515.2 and 10476.2 and 9551.2 and 522.3 and 521.1 and 518.1 or 10632.1 and 4905.1 and 522.2 and 9551.3 and 10476.2 and 516.2 and 521.1 and 515.1 or 4905.1 and 516.1 and 515.3 and 521.1 and 10632.1 and 10476.1 and 522.5 and 9551.2 or 4905.1 and 515.3 and 522.2 and 516.2 and 521.1 and 10632.1 and 10476.1 and 9551.3 or 518.3 and 10632.1 and 4905.1 and 9551.3 and 515.2 and 10476.2 and 522.5 and 521.1 or 4905.1 and 9551.1 and 516.2 and 521.1 and 515.1 and 10632.1 and 10476.1 and 522.4 or 4905.1 and 516.1 and 9551.1 and 522.2 and 515.2 and 521.1 and 10632.1 and 10476.1 or 4905.1 and 521.1 and 518.1 and 515.1 and 10632.1 and 10476.1 and 9551.3 and 522.5 or 517.1 and 4905.1 and 515.3 and 522.2 and 521.1 and 10632.1 and 10476.1 and 9551.2 or 517.1 and 4905.1 and 522.2 and 515.2 and 521.1 and 10632.1 and 10476.1 and 9551.3 or 4905.1 and 516.1 and 522.2 and 515.2 and 10476.2 and 521.1 and 10632.1 and 9551.2 or 4905.1 and 516.1 and 515.3 and 522.1 and 521.1 and 10632.1 and 10476.1 and 9551.2 or 4905.1 and 9551.1 and 515.2 and 521.1 and 10632.1 and 10476.1 and 517.2 and 522.5 or 10632.1 and 4905.1 and 515.3 and 9551.3 and 10476.2 and 518.2 and 522.4 and 521.1 or 4905.1 and 516.1 and 9551.1 and 515.3 and 10476.2 and 522.1 and 521.1 and 10632.1 or 4905.1 and 515.2 and 521.1 and 518.1 and 10632.1 and 10476.1 and 522.5 and 9551.2 or 4905.1 and 9551.1 and 522.2 and 515.2 and 516.2 and 521.1 and 10632.1 and 10476.1 or 10632.1 and 4905.1 and 515.3 and 9551.3 and 517.2 and 10476.2 and 522.1 and 521.1 or 518.3 and 10632.1 and 4905.1 and 515.2 and 10476.2 and 522.5 and 9551.2 and 521.1 or 10632.1 and 4905.1 and 517.2 and 10476.2 and 9551.2 and 522.3 and 521.1 and 515.1 or 517.1 and 4905.1 and 9551.1 and 515.3 and 521.1 and 10632.1 and 10476.1 and 522.5 or 10632.1 and 517.1 and 4905.1 and 9551.1 and 10476.2 and 522.5 and 521.1 and 515.1 or 4905.1 and 515.2 and 521.1 and 10632.1 and 10476.1 and 517.2 and 9551.3 and 522.4 or 4905.1 and 515.3 and 522.1 and 516.2 and 521.1 and 10632.1 and 10476.1 and 9551.3 or 518.3 and 4905.1 and 515.3 and 521.1 and 10632.1 and 10476.1 and 9551.3 and 522.5 or 10632.1 and 4905.1 and 522.2 and 9551.3 and 515.2 and 10476.2 and 518.2 and 521.1 or 518.3 and 10632.1 and 4905.1 and 10476.2 and 9551.2 and 522.3 and 521.1 and 515.1 or 10632.1 and 517.1 and 4905.1 and 515.2 and 10476.2 and 9551.2 and 522.4 and 521.1 or 4905.1 and 9551.1 and 515.3 and 522.1 and 516.2 and 521.1 and 10632.1 and 10476.1 or 10632.1 and 4905.1 and 10476.2 and 522.5 and 9551.2 and 516.2 and 521.1 and 515.1 or 518.3 and 10632.1 and 4905.1 and 9551.1 and 515.3 and 10476.2 and 522.3 and 521.1 or 10632.1 and 517.1 and 4905.1 and 9551.3 and 515.2 and 10476.2 and 522.4 and 521.1 or 10632.1 and 4905.1 and 9551.3 and 515.2 and 10476.2 and 518.2 and 522.4 and 521.1 or 4905.1 and 9551.1 and 515.2 and 521.1 and 518.1 and 10632.1 and 10476.1 and 522.4 or 518.3 and 10632.1 and 4905.1 and 522.2 and 10476.2 and 9551.2 and 521.1 and 515.1 or 4905.1 and 515.3 and 516.2 and 521.1 and 10632.1 and 10476.1 and 9551.3 and 522.4 or 4905.1 and 522.2 and 515.2 and 521.1 and 10632.1 and 10476.1 and 517.2 and 9551.3 or 4905.1 and 516.1 and 521.1 and 515.1 and 10632.1 and 10476.1 and 522.4 and 9551.2 or 10632.1 and 4905.1 and 515.3 and 9551.3 and 517.2 and 10476.2 and 522.4 and 521.1 or 10632.1 and 4905.1 and 9551.1 and 522.2 and 515.2 and 10476.2 and 516.2 and 521.1 or 10632.1 and 4905.1 and 522.2 and 9551.3 and 10476.2 and 518.2 and 521.1 and 515.1 or 518.3 and 10632.1 and 4905.1 and 9551.1 and 515.2 and 10476.2 and 522.5 and 521.1 or 517.1 and 4905.1 and 522.2 and 521.1 and 515.1 and 10632.1 and 10476.1 and 9551.3 or 10632.1 and 4905.1 and 9551.1 and 10476.2 and 522.5 and 518.2 and 521.1 and 515.1 or 4905.1 and 9551.1 and 515.3 and 521.1 and 10632.1 and 10476.1 and 522.5 and 518.2 or 4905.1 and 9551.1 and 515.2 and 516.2 and 521.1 and 10632.1 and 10476.1 and 522.4 or 517.1 and 4905.1 and 515.3 and 521.1 and 10632.1 and 10476.1 and 9551.3 and 522.5 or 518.3 and 4905.1 and 9551.1 and 515.3 and 522.2 and 521.1 and 10632.1 and 10476.1 or 4905.1 and 522.2 and 521.1 and 518.1 and 515.1 and 10632.1 and 10476.1 and 9551.2 or 10632.1 and 517.1 and 4905.1 and 10476.2 and 522.1 and 9551.2 and 521.1 and 515.1 or 10632.1 and 517.1 and 4905.1 and 9551.1 and 515.3 and 522.2 and 10476.2 and 521.1 or 518.3 and 10632.1 and 4905.1 and 10476.2 and 522.5 and 9551.2 and 521.1 and 515.1 or 10632.1 and 4905.1 and 522.2 and 515.2 and 10476.2 and 9551.2 and 521.1 and 518.1 or 10632.1 and 4905.1 and 522.2 and 9551.3 and 10476.2 and 521.1 and 518.1 and 515.1 or 4905.1 and 521.1 and 515.1 and 10632.1 and 10476.1 and 9551.3 and 522.4 and 518.2 or 4905.1 and 516.1 and 522.2 and 10476.2 and 521.1 and 515.1 and 10632.1 and 9551.2 or 4905.1 and 515.3 and 516.2 and 521.1 and 10632.1 and 10476.1 and 9551.2 and 522.3 or 4905.1 and 522.2 and 521.1 and 518.1 and 515.1 and 10632.1 and 10476.1 and 9551.3 or 518.3 and 4905.1 and 515.2 and 521.1 and 10632.1 and 10476.1 and 9551.3 and 522.4 or 4905.1 and 516.1 and 515.3 and 10476.2 and 521.1 and 10632.1 and 9551.2 and 522.3 or 4905.1 and 515.2 and 516.2 and 521.1 and 10632.1 and 10476.1 and 9551.3 and 522.3 or 10632.1 and 4905.1 and 9551.1 and 10476.2 and 518.2 and 522.4 and 521.1 and 515.1 or 10632.1 and 4905.1 and 515.3 and 10476.2 and 9551.2 and 518.2 and 522.3 and 521.1 or 517.1 and 4905.1 and 9551.1 and 521.1 and 515.1 and 10632.1 and 10476.1 and 522.5 or 4905.1 and 515.3 and 522.1 and 521.1 and 518.1 and 10632.1 and 10476.1 and 9551.2 or 518.3 and 10632.1 and 4905.1 and 9551.1 and 522.2 and 10476.2 and 521.1 and 515.1 or 10632.1 and 4905.1 and 515.3 and 522.2 and 10476.2 and 9551.2 and 518.2 and 521.1 or 4905.1 and 9551.1 and 521.1 and 515.1 and 10632.1 and 10476.1 and 522.5 and 518.2 or 518.3 and 4905.1 and 515.2 and 521.1 and 10632.1 and 10476.1 and 9551.2 and 522.3 or 4905.1 and 516.1 and 10476.2 and 522.1 and 521.1 and 515.1 and 10632.1 and 9551.2 or 10632.1 and 4905.1 and 9551.1 and 515.2 and 10476.2 and 518.2 and 522.3 and 521.1 or 4905.1 and 515.2 and 521.1 and 10632.1 and 10476.1 and 518.2 and 9551.2 and 522.3 or 4905.1 and 522.1 and 521.1 and 515.1 and 10632.1 and 10476.1 and 9551.3 and 518.2 or 4905.1 and 516.1 and 522.2 and 10476.2 and 521.1 and 515.1 and 10632.1 and 9551.3 or 10632.1 and 517.1 and 4905.1 and 515.2 and 10476.2 and 9551.2 and 522.3 and 521.1 or 517.1 and 4905.1 and 515.2 and 521.1 and 10632.1 and 10476.1 and 9551.3 and 522.5 or 10632.1 and 4905.1 and 9551.3 and 517.2 and 515.2 and 10476.2 and 522.5 and 521.1 or 10632.1 and 4905.1 and 515.2 and 10476.2 and 522.5 and 9551.2 and 521.1 and 518.1 or 4905.1 and 516.2 and 521.1 and 515.1 and 10632.1 and 10476.1 and 9551.3 and 522.4 or 4905.1 and 521.1 and 518.1 and 515.1 and 10632.1 and 10476.1 and 9551.3 and 522.4 or 4905.1 and 9551.1 and 515.2 and 521.1 and 10632.1 and 10476.1 and 517.2 and 522.3 or 10632.1 and 4905.1 and 515.3 and 10476.2 and 9551.2 and 522.3 and 521.1 and 518.1 or 4905.1 and 515.2 and 522.1 and 521.1 and 518.1 and 10632.1 and 10476.1 and 9551.2 or 4905.1 and 516.1 and 515.2 and 521.1 and 10632.1 and 10476.1 and 9551.3 and 522.4 or 4905.1 and 9551.1 and 522.2 and 521.1 and 518.1 and 515.1 and 10632.1 and 10476.1 or 4905.1 and 9551.1 and 515.3 and 522.1 and 521.1 and 10632.1 and 10476.1 and 517.2 or 10632.1 and 4905.1 and 9551.3 and 10476.2 and 522.4 and 516.2 and 521.1 and 515.1 or 517.1 and 4905.1 and 515.3 and 521.1 and 10632.1 and 10476.1 and 9551.2 and 522.3 or 518.3 and 10632.1 and 4905.1 and 515.3 and 10476.2 and 522.1 and 9551.2 and 521.1 or 10632.1 and 4905.1 and 9551.1 and 515.3 and 10476.2 and 522.5 and 521.1 and 518.1 or 10632.1 and 4905.1 and 10476.2 and 9551.2 and 516.2 and 522.3 and 521.1 and 515.1 or 10632.1 and 4905.1 and 9551.1 and 515.3 and 10476.2 and 522.4 and 516.2 and 521.1 or 4905.1 and 516.1 and 515.2 and 521.1 and 10632.1 and 10476.1 and 9551.3 and 522.3 or 4905.1 and 516.1 and 515.3 and 522.2 and 521.1 and 10632.1 and 10476.1 and 9551.2 or 518.3 and 10632.1 and 4905.1 and 9551.1 and 522.2 and 515.2 and 10476.2 and 521.1 or 4905.1 and 521.1 and 518.1 and 515.1 and 10632.1 and 10476.1 and 9551.3 and 522.3 or 4905.1 and 516.1 and 515.3 and 521.1 and 10632.1 and 10476.1 and 9551.3 and 522.5 or 4905.1 and 515.3 and 516.2 and 521.1 and 10632.1 and 10476.1 and 522.4 and 9551.2 or 518.3 and 4905.1 and 9551.1 and 515.2 and 522.1 and 521.1 and 10632.1 and 10476.1 or 4905.1 and 515.3 and 522.1 and 521.1 and 518.1 and 10632.1 and 10476.1 and 9551.3 or 10632.1 and 4905.1 and 515.3 and 522.2 and 9551.3 and 517.2 and 10476.2 and 521.1 or 518.3 and 10632.1 and 4905.1 and 515.2 and 10476.2 and 522.1 and 9551.2 and 521.1 or 10632.1 and 517.1 and 4905.1 and 9551.1 and 522.2 and 515.2 and 10476.2 and 521.1 or 517.1 and 4905.1 and 522.2 and 521.1 and 515.1 and 10632.1 and 10476.1 and 9551.2 or 10632.1 and 4905.1 and 9551.1 and 515.3 and 10476.2 and 522.4 and 521.1 and 518.1 or 4905.1 and 515.3 and 516.2 and 521.1 and 10632.1 and 10476.1 and 9551.3 and 522.5 or 10632.1 and 517.1 and 4905.1 and 515.3 and 10476.2 and 522.5 and 9551.2 and 521.1 or 4905.1 and 9551.1 and 515.2 and 522.1 and 516.2 and 521.1 and 10632.1 and 10476.1 or 4905.1 and 516.1 and 9551.1 and 515.2 and 521.1 and 10632.1 and 10476.1 and 522.3 or 4905.1 and 9551.1 and 522.1 and 521.1 and 515.1 and 10632.1 and 10476.1 and 517.2 or 518.3 and 10632.1 and 4905.1 and 515.3 and 10476.2 and 9551.2 and 522.4 and 521.1 or 4905.1 and 9551.1 and 521.1 and 515.1 and 10632.1 and 10476.1 and 517.2 and 522.3 or 10632.1 and 4905.1 and 9551.3 and 515.2 and 10476.2 and 522.4 and 516.2 and 521.1 or 4905.1 and 9551.1 and 515.2 and 521.1 and 518.1 and 10632.1 and 10476.1 and 522.3 or 4905.1 and 515.2 and 521.1 and 10632.1 and 10476.1 and 517.2 and 9551.3 and 522.3 or 10632.1 and 4905.1 and 9551.3 and 517.2 and 10476.2 and 522.1 and 521.1 and 515.1 or 517.1 and 4905.1 and 515.3 and 522.1 and 521.1 and 10632.1 and 10476.1 and 9551.2 or 4905.1 and 515.3 and 522.2 and 521.1 and 518.1 and 10632.1 and 10476.1 and 9551.3 or 4905.1 and 9551.1 and 521.1 and 515.1 and 10632.1 and 10476.1 and 518.2 and 522.3 or 517.1 and 4905.1 and 522.2 and 515.2 and 521.1 and 10632.1 and 10476.1 and 9551.2 or 10632.1 and 4905.1 and 515.2 and 10476.2 and 522.5 and 9551.2 and 518.2 and 521.1 or 4905.1 and 522.2 and 515.2 and 521.1 and 518.1 and 10632.1 and 10476.1 and 9551.3 or 10632.1 and 4905.1 and 10476.2 and 9551.2 and 518.2 and 522.3 and 521.1 and 515.1 or 10632.1 and 4905.1 and 10476.2 and 9551.2 and 522.4 and 516.2 and 521.1 and 515.1 or 4905.1 and 515.3 and 522.2 and 521.1 and 518.1 and 10632.1 and 10476.1 and 9551.2 or 4905.1 and 515.3 and 522.1 and 521.1 and 10632.1 and 10476.1 and 517.2 and 9551.2 or 518.3 and 10632.1 and 4905.1 and 9551.3 and 10476.2 and 522.5 and 521.1 and 515.1 or 4905.1 and 516.1 and 515.2 and 10476.2 and 521.1 and 10632.1 and 522.5 and 9551.2 or 10632.1 and 517.1 and 4905.1 and 522.2 and 515.2 and 10476.2 and 9551.2 and 521.1 or 4905.1 and 522.2 and 521.1 and 515.1 and 10632.1 and 10476.1 and 9551.3 and 518.2 or 10632.1 and 4905.1 and 515.2 and 10476.2 and 9551.2 and 522.4 and 516.2 and 521.1 or 518.3 and 10632.1 and 4905.1 and 9551.1 and 515.3 and 522.2 and 10476.2 and 521.1 or 4905.1 and 515.3 and 521.1 and 10632.1 and 10476.1 and 522.5 and 518.2 and 9551.2 or 4905.1 and 516.1 and 522.1 and 521.1 and 515.1 and 10632.1 and 10476.1 and 9551.3 or 10632.1 and 4905.1 and 9551.1 and 517.2 and 515.2 and 10476.2 and 522.3 and 521.1 or 4905.1 and 515.3 and 521.1 and 10632.1 and 10476.1 and 517.2 and 9551.3 and 522.3 or 4905.1 and 9551.1 and 515.3 and 522.2 and 516.2 and 521.1 and 10632.1 and 10476.1 or 517.1 and 4905.1 and 521.1 and 515.1 and 10632.1 and 10476.1 and 9551.2 and 522.3 or 4905.1 and 516.1 and 9551.1 and 10476.2 and 521.1 and 515.1 and 10632.1 and 522.5 or 10632.1 and 4905.1 and 522.2 and 9551.3 and 517.2 and 10476.2 and 521.1 and 515.1 or 4905.1 and 515.2 and 522.1 and 521.1 and 10632.1 and 10476.1 and 517.2 and 9551.3 or 518.3 and 4905.1 and 515.2 and 521.1 and 10632.1 and 10476.1 and 522.5 and 9551.2 or 4905.1 and 516.1 and 515.3 and 522.2 and 10476.2 and 521.1 and 10632.1 and 9551.2 or 4905.1 and 516.2 and 521.1 and 515.1 and 10632.1 and 10476.1 and 9551.3 and 522.3 or 518.3 and 4905.1 and 9551.1 and 521.1 and 515.1 and 10632.1 and 10476.1 and 522.5 or 10632.1 and 4905.1 and 515.3 and 9551.3 and 517.2 and 10476.2 and 522.3 and 521.1 or 518.3 and 4905.1 and 522.2 and 521.1 and 515.1 and 10632.1 and 10476.1 and 9551.3 or 4905.1 and 521.1 and 515.1 and 10632.1 and 10476.1 and 518.2 and 9551.2 and 522.3 or 4905.1 and 515.2 and 521.1 and 10632.1 and 10476.1 and 522.4 and 518.2 and 9551.2 or 4905.1 and 521.1 and 518.1 and 515.1 and 10632.1 and 10476.1 and 522.5 and 9551.2 or 4905.1 and 9551.1 and 515.3 and 521.1 and 518.1 and 10632.1 and 10476.1 and 522.5 or 10632.1 and 4905.1 and 515.3 and 9551.3 and 10476.2 and 522.5 and 518.2 and 521.1 or 10632.1 and 4905.1 and 9551.1 and 515.3 and 517.2 and 10476.2 and 522.1 and 521.1 or 4905.1 and 516.1 and 9551.1 and 522.1 and 521.1 and 515.1 and 10632.1 and 10476.1 or 10632.1 and 4905.1 and 515.2 and 10476.2 and 522.1 and 9551.2 and 516.2 and 521.1 or 4905.1 and 516.1 and 515.3 and 521.1 and 10632.1 and 10476.1 and 522.4 and 9551.2 or 4905.1 and 9551.1 and 522.2 and 521.1 and 515.1 and 10632.1 and 10476.1 and 517.2 or 4905.1 and 516.1 and 515.3 and 521.1 and 10632.1 and 10476.1 and 9551.2 and 522.3 or 10632.1 and 4905.1 and 515.2 and 10476.2 and 522.1 and 9551.2 and 521.1 and 518.1 or 10632.1 and 4905.1 and 9551.3 and 10476.2 and 522.4 and 521.1 and 518.1 and 515.1 or 4905.1 and 516.1 and 9551.1 and 521.1 and 515.1 and 10632.1 and 10476.1 and 522.5 or 10632.1 and 4905.1 and 515.3 and 522.2 and 9551.3 and 10476.2 and 518.2 and 521.1 or 4905.1 and 515.2 and 521.1 and 10632.1 and 10476.1 and 517.2 and 9551.2 and 522.3 or 10632.1 and 4905.1 and 10476.2 and 9551.2 and 522.4 and 521.1 and 518.1 and 515.1 or 4905.1 and 515.2 and 521.1 and 10632.1 and 10476.1 and 9551.3 and 518.2 and 522.3 or 518.3 and 4905.1 and 515.2 and 522.1 and 521.1 and 10632.1 and 10476.1 and 9551.3 or 4905.1 and 515.3 and 521.1 and 10632.1 and 10476.1 and 9551.3 and 522.4 and 518.2 or 10632.1 and 517.1 and 4905.1 and 9551.1 and 10476.2 and 522.1 and 521.1 and 515.1 or 4905.1 and 9551.1 and 515.3 and 521.1 and 10632.1 and 10476.1 and 522.4 and 518.2 or 10632.1 and 4905.1 and 9551.3 and 515.2 and 10476.2 and 522.5 and 521.1 and 518.1 or 518.3 and 4905.1 and 515.2 and 521.1 and 10632.1 and 10476.1 and 9551.3 and 522.3 or 4905.1 and 9551.1 and 522.1 and 516.2 and 521.1 and 515.1 and 10632.1 and 10476.1 or 4905.1 and 515.2 and 516.2 and 521.1 and 10632.1 and 10476.1 and 9551.3 and 522.5 or 10632.1 and 4905.1 and 515.3 and 10476.2 and 522.5 and 9551.2 and 516.2 and 521.1 or 4905.1 and 515.2 and 522.1 and 516.2 and 521.1 and 10632.1 and 10476.1 and 9551.3 or 517.1 and 4905.1 and 521.1 and 515.1 and 10632.1 and 10476.1 and 9551.3 and 522.4 or 4905.1 and 521.1 and 515.1 and 10632.1 and 10476.1 and 9551.3 and 518.2 and 522.3